Glycolysis in Sporosarcina psychrophila (Bacillus psychrophilus)

Class: Carbohydrate degradation

Sub-pathway: pyruvate from D-glyceraldehyde 3-phosphate
Step 5 of 5: Pyruvate kinase, gene pyk, UniProt P51182, EC 2.7.1.40
  pyruvate + ATP = phosphoenolpyruvate + ADP + H(+) [RHEA:18157]
  Cofactors: Mg(2+), K(+)
